3-Hydroxyisobutyryl-CoA (cpd02503) in ModelSEED biochemistry

formula C25H38N7O18P3S, charge -4, mass 850.0; SMILES CC(CO)C(=O)SCCNC(=O)CCNC(=O)[C@H](O)C(C)(C)COP(=O)([O-])OP(=O)([O-])OC[C@H]1O[C@@H](n2cnc3c(N)ncnc32)[C@H](O)[C@@H]1OP(=O)([O-])[O-]; InChIKey WWEOGFZEFHPUAM-MIZDRFBCSA-J

Synonyms: 3'-phosphonatoadenosine 5'-[3-(3-hydroxy-4-{[3-({2-[(3-hydroxy-2-methylpropanoyl)sulfanyl]ethyl}amino)-3-oxopropyl]amino}-2,2-dimethyl-4-oxobutyl) diphosphate]; 3-HYDROXY-ISOBUTYRYL-COA; 3-Hydroxy-2-methylpropanoyl-CoA; 3-Hydroxy-2-methylpropionyl-CoA; 3-Hydroxyisobutyryl coenzyme A; 3-hydroxy-2-methylpropanoyl-CoA; 3-hydroxy-2-methylpropionyl-CoA; 3-hydroxy-isobutanoyl-CoA

KEGG C04047; MetaCyc 3-HYDROXY-ISOBUTYRYL-COA; ChEBI 57340; BiGG 3hibutcoa

Formed in:
- H2O + Methacrylyl-CoA <=> 3-Hydroxyisobutyryl-CoA (rxn11152, EC 4.2.1.17)
- 3-Hydroxyisobutyryl-CoA [inside] <=> 3-Hydroxyisobutyryl-CoA [outside] (rxn32354)
Consumed in:
- H2O + 3-Hydroxyisobutyryl-CoA => CoA + H+ + 3-Hydroxyisobutyrate (rxn02406, EC 3.1.2.4)
- H2O + 3-Hydroxyisobutyryl-CoA => CoA + H+ + (S)-3-Hydroxyisobutyrate (rxn15401, EC 3.1.2.4)
- 3-Hydroxyisobutyryl-CoA => CoA + 3-Hydroxyisobutyrate (rxn30581)